Homochlorcyclizine H1-Antihistamine Action
Source: PathBank, through Pathway Commons. Organism: Homo sapiens.
Pathway Commons derived these pairs by rule from the database's reactions. Any PMIDs belong to those reactions, and may not test the pair.

Binary relations derived from the pathway's reactions:
- histamine affects HRH1 [PMID 2419744, 11238657, 12147327, 16354729, 18360087, 23333628].
- 1-phosphatidyl-1D-myo-inositol 4,5-bisphosphate is consumed under control of PLCB1 [PMID 11672421, 11752597, 15219998, 15343367, 17376402].
- 1-phosphatidyl-1D-myo-inositol 4,5-bisphosphate is used to produce 1D-myo-inositol 1,4,5-trisphosphate [PMID 7486687, 10579907, 11399424, 11672421, 11752597, 13678960 and 5 more]; 1,2-diacyl-sn-glycerol.
- PLCB1 controls production of 1D-myo-inositol 1,4,5-trisphosphate [PMID 1319997, 1328213, 1708307, 2558572, 3144974, 7683662 and 35 more]; 1,2-diacyl-sn-glycerol [PMID 1333955, 1374290, 1376928, 1599430, 1644792, 1705565 and 20 more].
- ITPR1 controls transport of the chemical calcium(2+) [PMID 1693919, 11413485, 12471263, 15545263, 16920709, 17429043 and 5 more].
- Found in complexes with one another: GNAQ, GNB1, GNG2, HRH1 [PMID 7972043, 9238069, 10518015, 15004227, 15782186, 16099817 and 3 more].
- GNAQ interacts with PLCB1 [PMID 11753430, 12193606, 16754659].
- NFKB1 interacts with PRKCB.

Genes (8): GNAQ, GNB1, GNG2, HRH1, ITPR1, NFKB1, PLCB1, PRKCB
Small molecules (5): 1,2-diacyl-sn-glycerol; 1-phosphatidyl-1D-myo-inositol 4,5-bisphosphate; 1D-myo-inositol 1,4,5-trisphosphate; calcium(2+); histamine